Variant: CACNA1D mutation
KEGG variant 776v2, Homo sapiens
Type: Loss of function
Gene: CACNA1D  calcium voltage-gated channel subunit alpha1 D

[Variations]
* mutations; OmimVar: 114206

[Networks]
* Calcium signaling (nt06528)

[Diseases]
* Sinoatrial node dysfunction and deafness (H02636)

[References]
* Chen L et al. Ventricular voltage-gated ion channels: Detection, characteristics, mechanisms, and drug safety evaluation. Clin Transl Med 11:e530 (2021) doi:10.1002/ctm2.530
* Baig SM et al. Loss of Ca(v)1.3 (CACNA1D) function in a human channelopathy with bradycardia and congenital deafness. Nat Neurosci 14:77-84 (2011) doi:10.1038/nn.2694
